Organisms with evidence: not recorded in this copy
Source: MetaCyc

Reaction steps:
1. salicylate + H+ => phenol + CO2 (EC 4.1.1.91)
   enzyme: salicylate decarboxylase, encoded by sdc

Genes (1): sdc

This is the pathway salicylate degradation III

Identifier: PWY-6636
Pathway class: Salicylate Degradation
Expected taxonomic range: Fungi
